# OCLN (occludin)

Organism: Bos taurus
Source: PhosphoSitePlus regulatory sites

Modified sites with a known effect (1):
- S490 phosphorylation: RLKQVKGsADYKSKR | domain Occludin_ELL | function: intracellular localization | process: cell motility, induced; cell growth, induced | note: VEGF-induced tube formation, VEGF-induced tube formation, localizes to centrosomes, retinal neovascularization | PMID 27423695

Protein type: Cell adhesion; Membrane protein, integral; Membrane protein, multi-pass; Motility/polarity/chemotaxis
UniProt: A2VE81
